Reaction: (2-hydroxyphenyl)acetate (MNXM2160) + an oxidized flavin (MNXM729100) + H2O (WATER) = a reduced flavin (MNXM728238) + O2 (MNXM735438) + 2-phenylacetate (MNXM737265)
Not balanced or not checked.
Compounds:
- (2-hydroxyphenyl)acetate (MNXM2160; chebi:62423), C8H7O3, charge -1, SMILES O=C([O-])CC1=CC=CC=C1O
- an oxidized flavin (MNXM729100; chebi:60531), C12H8N4O2*, charge -1, SMILES [*]N1C2=CC(C)=C(C)C=C2N=C2C(=O)[N-]C(=O)N=C21
- H2O (WATER; mnx:WATER), H2O, charge 0, SMILES [H]O[H]
- a reduced flavin (MNXM728238; chebi:62787), C12H11N4O2*, charge 0, SMILES [*]N1C2=CC(C)=C(C)C=C2NC2=C1NC(=O)NC2=O
- O2 (MNXM735438; chebi:15379), O2, charge 0, SMILES O=O
- 2-phenylacetate (MNXM737265; chebi:18401), C8H7O2, charge -1, SMILES O=C([O-])CC1=CC=CC=C1

The same reaction in each source database:
- MetaCyc: phenylacetate + a reduced [NADPH-hemoprotein reductase] + dioxygen => (2-hydroxyphenyl)acetate + an oxidized [NADPH-hemoprotein reductase] + H2O

Names: phenylacetate 2-hydroxylase
EC numbers: 1.14.14.54 (phenylacetate 2-hydroxylase)
Source identifiers: MetaCyc RXN-12489
MetaNetX MNXR149226
